Diethylhexyl Phthalate
Rodentia, Comparative Toxicogenomics Database, MeSH D004051

Interactions in context:
- Diethylhexyl Phthalate binds to and results in increased activity of NR1I2 protein (PMID 16054614)
